Organism: Vibrio cholerae serotype O1 (strain ATCC 39541 / Classical Ogawa 395 / O395)

Sub-pathway: D-ribose 5-phosphate from beta-D-ribopyranose
Step 1 of 2: D-ribose pyranase, gene rbsD (VC0395_0011), UniProt A5F1C1, EC 5.4.99.62
  beta-D-ribopyranose = beta-D-ribofuranose [RHEA:25432]
  Location: Cytoplasm
  Function: Catalyzes the interconversion of beta-pyran and beta-furan forms of D-ribose.
  Evidence for the pathway: by sequence model

Pathway: D-ribose degradation (carbohydrate metabolism) in Vibrio cholerae serotype O1 (strain ATCC 39541 / Classical Ogawa 395 / O395).
